(Dig)1 (Qui4N)1
KEGG glycan G09635

[Properties]
* Mass: 293.3
* Composition: (Dig)1 (Qui4N)1

[Cross-references]
* CCSD
* :
* 34055
